XB-ART-56971: The FOXJ1 target Cfap206 is required for sperm motility, mucociliary clearance of the airways and brain development. PMID:32376681
Organism: Xenopus laevis
Type: Gene Ontology causal activity model

Activities:
1. activity of cfap206.L [site-directed mutagenesis phenotypic: PMID 32376681]
   is causally upstream of or within regulation of cilium beat frequency [site-directed mutagenesis phenotypic: PMID 32376681]

Gene products: cfap206.L